Organisms with evidence: Dianthus caryophyllus
Source: MetaCyc

Steps:
1. UDP-α-D-glucose + naringenin chalcone => H+ + chalcone 2'-O-glucoside + UDP (EC 2.4.1.-)
   enzyme: chalcone 2'-O-glucosyltransferase, gene not recorded
   enzyme: chalcone 2'-O-glucosyltransferase [Dianthus caryophyllus], encoded by DicGT4, DicGT5

Genes (2): DicGT4, DicGT5

The pathway described above is: chalcone 2'-O-glucoside biosynthesis

Identifier: PWY-5339
Pathway class: Chalcone Biosynthesis; Glycosylation
Linked pathways: 2',4,4',6'-tetrahydroxychalcone -> flavonoid biosynthesis
Expected taxonomic range: Caryophyllaceae
Expected taxonomic range: Caryophyllaceae
